Caption: IBD leads to anxiety- and depression-like behavioral comorbidities by inducing neuroinflammation. Chronic psychological stress, such as anxiety and depression, aggravates colitis by activating the HPA axis and disrupting the ANS. This is accompanied by an increase in the production of LPS, pro-inflammatory cytokines (TNF-α, IL-1β, and IL-6), and gut leak. Additionally, peripheral inflammation causes a decrease in tight junction protein expression between endothelial cells in the BBB. Then, the disruption of BBB integrity predisposes the translocation of circulating inflammatory mediators into brain tissues, which leads to the inflammatory response in the CNS by increasing IL-1β, IL-6, and TNF-α levels, activating the TLR4/NF-κB inflammatory pathway, as well as increasing iNOS and nitrite levels in brain tissues. Further, circulating inflammatory mediators reaching the brain affect neuroglial networks and activate microglial cells, which further exacerbate the inflammatory response in the CNS. Additionally, activated microglial cells can promote neurodegeneration of the hippocampal nerve, which also contributes to mood disorders. Furthermore, overactivation of the kynurenine pathway generates excess QUIN in the brain, which impairs neurons and neuroglial cells, resulting in inflammation–mediated depression. IBD, inflammatory bowel disease; HPA axis, hypothalamic-pituitary-adrenal axis; ANS, autonomic nervous system; LPS, lipopolysaccharide; BBB, blood–brain barrier; CNS, central nervous system; TRP, tryptophan; KYN, kynurenine; QUIN, neurotoxic quinolinic acid.
Paper: Psychological stress in inflammatory bowel disease: Psychoneuroimmunological insights into bidirectional gut–brain communications. Li Ge, et al. Front Immunol. 2022;13:1016578. PMC9583867, F2
Pathway figure: Psychological stress in inflammatory bowel disease: Psychoneuroimmunological insights into bidirectional gut–brain communications
